Diazooxonorleucine
Rattus norvegicus, Comparative Toxicogenomics Database, MeSH D003980

Diazooxonorleucine results in decreased activity of protein:
- Ggt1 (PMID 6149445)

Effects on cell and tissue processes:
- [Diazooxonorleucine results in decreased activity of GFPT1 protein] inhibits the reaction [Glucose results in increased glycosylation], in Islets of Langerhans (PMID 10623569)
